Relations of Homo sapiens MEIS1-AS2 in Comparative Toxicogenomics Database, through Pathway Commons

MEIS1-AS2 is affected by Lactic Acid [PMID 30851411].